Circadian Rhythm Dysregulation and Restoration: The Role of Melatonin
Circadian Rhythm Dysregulation and Restoration: The Role of Melatonin. Clayton Vasey, et al. Nutrients. 2021 Oct;13(10):3480. PMC8538349, F3

Melatonin metabolic pathway. Melatonin is synthesized from tryptophan and serotonin by a series of enzymes. * AA-NAT enzyme is the rate-limiting enzyme of this pathway. Melatonin is catabolized by cytochrome P450 enzymes (like CYP1A2) into 6-hydroxymelatonin. ** 6-hydroxymelatonin can be excreted or sulfated and then excreted.
